Relations of Homo sapiens ERVH-4 in Comparative Toxicogenomics Database, through Pathway Commons

ERVH-4 is affected by entinostat [PMID 26272509].